Pathway: oxidative phosphorylation
Organism: Helicobacter pylori (strain ATCC 700392 / 26695) (Campylobacter pylori)

Class: Energy metabolism

Member: Cbb3-type cytochrome c oxidase subunit CcoP, gene ccoP (HP_0147), UniProt O24958
  Cofactors: heme c
  Location: Cell inner membrane; Multi-pass membrane protein
  Function: C-type cytochrome. Part of the cbb3-type cytochrome c oxidase complex. CcoP subunit is required for transferring electrons from donor cytochrome c via its heme groups to CcoO subunit. From there, electrons are shuttled to the catalytic binuclear center of CcoN subunit where oxygen reduction takes place. The complex also functions as a proton pump (By similarity).
  Evidence for the pathway: by similarity
